A KEGG ortholog group

## Pathways
- ABC transporters (map02010)

## Functional classification
- KEGG Orthology (KO) > Brite Hierarchies > Protein families: signaling and cellular processes > Transporters
- Transporters > ABC transporters, prokaryotic type > ABC-2 type and other transporters > Homopolymeric O-antigen

The ortholog described above: homopolymeric O-antigen transport system permease protein
KEGG ortholog K09690
Symbol: wzm, rfbA

## Genes in model organisms
- Mycobacterium tuberculosis H37Rv: rfbD
- Pseudomonas aeruginosa PAO1: PA2678, wzm
- Synechocystis sp. PCC 6803: rfbA, slr0977, kpsM

## Cross-references
- COG: COG1682
- TC: 3.A.1.103

## References
- Kido N et al. Expression of the O9 polysaccharide of Escherichia coli: sequencing of the E. coli O9 rfb gene cluster, characterization of mannosyl transferases, and evidence for an ATP-binding cassette transport system. J Bacteriol 177:2178-87 (1995) PMID:7536735
- Rocchetta HL and Lam JS. Identification and functional characterization of an ABC transport system involved in polysaccharide export of A-band lipopolysaccharide in Pseudomonas aeruginosa. J Bacteriol 179:4713-24 (1997) PMID:9244257
- Lerouge I et al. Identification of an ATP-binding cassette transporter for export of the O-antigen across the inner membrane in Rhizobium etli based on the genetic, functional, and structural analysis of an lps mutant deficient in O-antigen. J Biol Chem 276:17190-8 (2001) doi:10.1074/jbc.M101129200
